Curated chemical-gene interactions, Comparative Toxicogenomics Database
Organism: organism not stated

Interactions in context:
- the compound inhibits the reaction [TNF protein results in increased expression of CXCL8 mRNA] (PMID 22066831)
- the compound inhibits the reaction [TNF protein results in increased expression of CXCL8 protein] (PMID 22066831)

Compound: ascorbate-2-phosphate (MeSH C011669)
